Organism: Homo sapiens

Ligands in cell-cell communication lists:
Amantadine: listed by MetaLinksDB; metabolite inhibition; score 700
Carvedilol: listed by MetaLinksDB; metabolite inhibition; score 884
Chloride ion: listed by MetaLinksDB; metabolite inhibition; score 753
Chloroform: listed by MetaLinksDB; metabolite inhibition; score 938
Chlorpromazine: listed by MetaLinksDB; metabolite inhibition; score 853
Cocaine: listed by MetaLinksDB; metabolite inhibition; score 929
Cycloseychellene: listed by MetaLinksDB; metabolite inhibition; score 700
Desipramine: listed by MetaLinksDB; metabolite inhibition; score 955; metabolite activation
Digoxin: listed by MetaLinksDB; metabolite inhibition; score 700
Dobutamine: listed by MetaLinksDB; metabolite inhibition; score 700
Glyburide: listed by MetaLinksDB; metabolite inhibition; score 700
Lidocaine: listed by MetaLinksDB; metabolite inhibition; score 735
Ouabain: listed by MetaLinksDB; metabolite inhibition; score 725
Phenytoin: listed by MetaLinksDB; metabolite inhibition; score 721
Potassium: listed by MetaLinksDB; metabolite inhibition; score 993
Prazosin: listed by MetaLinksDB; metabolite inhibition; score 851
Quinidine: listed by MetaLinksDB; metabolite inhibition; score 800
Sunitinib: listed by MetaLinksDB; metabolite inhibition; score 793
Tolcapone: listed by MetaLinksDB; metabolite inhibition; score 747
Trazodone: listed by MetaLinksDB; metabolite inhibition; score 938

Receptor: KCNH2
Protein name: Voltage-gated inwardly rectifying potassium channel KCNH2